pyrC
Escherichia coli K-12 MG1655, RegulonDB 14.5

Location: 1121561-1122607, reverse strand
Promoter sequences: the transcription start is the capital letter

Genes in order:
1. pyrC (b1062): dihydroorotase

Transcription units:
- pyrC, from promoter pyrCp (sigma70), start -36 from pyrC, sequence cgcattcgcgccctttatttttcgtgcaaaggaaaacgtttccgcttatcctttgtgtccGgcaaaaacatcccttcagcc; repressed by [2Fe-2S] cluster, PurR-hypoxanthine. Unrated evidence, PMID 18176545, 10400588, 1345912.
